4-(6-hydroxy-2-naphthyl)-1,3-benzenediol
Homo sapiens, Comparative Toxicogenomics Database, MeSH C523393

4-(6-hydroxy-2-naphthyl)-1,3-benzenediol results in decreased expression of protein:
- CASP3 (PMID 20198347)
